MNXR193363: fatty-acyl-CoA synthase system

Reaction: a 3-oxodocosanoyl-[acp domain within a fatty acid synthase] (MNXM1133880) + H(+) (MNXM1) + NADPH (MNXM738702) = a (3R)-3-hydroxydocosanoyl-[acp domain within a fatty acid synthase] (MNXM1134729) + NADP(+) (MNXM5)
Mass and charge balanced.
EC numbers: 2.3.1.86 (fatty-acyl-CoA synthase system)

The same reaction in each source database:
- MetaCyc RXN-21724: a (3R)-3-hydroxydocosanoyl-[acp domain within a fatty acid synthase] + NADP+ <= a 3-oxodocosanoyl-[acp domain within a fatty acid synthase] + NADPH + H+
